# PQS (Pseudomonas quinolone signal) biosynthesis, anthranilate (+ octanoyl-CoA) => HHQ => PQS
KEGG module M01065
Class: Pathway modules > Biosynthesis of other secondary metabolites > Biosynthesis of other bacterial compounds

Reaction steps
Step 1: Anthranilate => Anthraniloyl-CoA. ATP + Anthranilate + CoA <=> AMP + Diphosphate + Anthraniloyl-CoA (R00982, EC 6.2.1.32); catalysed by anthranilate-CoA ligase (pqsA, K18000).
Step 2: Anthraniloyl-CoA => S-Anthraniloyl-L-cysteinyl-protein. Anthraniloyl-CoA + L-Cysteinyl-protein <=> S-Anthraniloyl-L-cysteinyl-protein + CoA (R11586, EC 2.3.1.262); catalysed by anthraniloyl-CoA anthraniloyltransferase (pqsD, K18003).
Step 3: S-Anthraniloyl-L-cysteinyl-protein => (2-Aminobenzoyl)acetyl-CoA. S-Anthraniloyl-L-cysteinyl-protein + Malonyl-CoA <=> (2-Aminobenzoyl)acetyl-CoA + CO2 + S-Anthraniloyl-L-cysteinyl-protein (R11587, EC 2.3.1.262); catalysed by anthraniloyl-CoA anthraniloyltransferase (pqsD, K18003).
Step 4: (2-Aminobenzoyl)acetyl-CoA => (2-Aminobenzoyl)acetate. (2-Aminobenzoyl)acetyl-CoA + H2O <=> (2-Aminobenzoyl)acetate + CoA (R11542, EC 3.1.2.32); catalysed by 2-aminobenzoylacetyl-CoA thioesterase (pqsE, K20257).
Step 5: New starting compound: Octanoyl-CoA => S-Octanoyl-L-cysteinyl-protein. Octanoyl-CoA + L-Cysteinyl-protein <=> S-Octanoyl-L-cysteinyl-protein + CoA (R10590, EC 2.3.1.230); catalysed by 2-heptyl-4(1H)-quinolone synthase subunit PqsB (pqsB, K18001), 2-heptyl-4(1H)-quinolone synthase subunit PqsC (pqsC, K18002).
Step 6: S-Octanoyl-L-cysteinyl-protein + (2-Aminobenzoyl)acetate => 1-(2-Aminophenyl)decane-1,3-dione. S-Octanoyl-L-cysteinyl-protein + (2-Aminobenzoyl)acetate <=> 1-(2-Aminophenyl)decane-1,3-dione + CO2 + L-Cysteinyl-protein (R11589, EC 2.3.1.230); catalysed by 2-heptyl-4(1H)-quinolone synthase subunit PqsB (pqsB, K18001), 2-heptyl-4(1H)-quinolone synthase subunit PqsC (pqsC, K18002).
Step 7: 1-(2-Aminophenyl)decane-1,3-dione => 2-Heptyl-4(1H)-quinolone. 1-(2-Aminophenyl)decane-1,3-dione <=> 2-Heptyl-4(1H)-quinolone + H2O (R11590, EC 2.3.1.230); catalysed by 2-heptyl-4(1H)-quinolone synthase subunit PqsB (pqsB, K18001), 2-heptyl-4(1H)-quinolone synthase subunit PqsC (pqsC, K18002).
Step 8: 2-Heptyl-4(1H)-quinolone => 2-Heptyl-3-hydroxy-quinolone. 2-Heptyl-4(1H)-quinolone + NADH + H+ + Oxygen <=> 2-Heptyl-3-hydroxy-quinolone + NAD+ + H2O (R10467, EC 1.14.13.182); catalysed by 2-heptyl-3-hydroxy-4(1H)-quinolone synthase (pqsH, K17940).

Required orthologs, block by block
Step 1: anthranilate-CoA ligase (pqsA, K18000)
Step 2: anthraniloyl-CoA anthraniloyltransferase (pqsD, K18003)
Step 3: 2-aminobenzoylacetyl-CoA thioesterase (pqsE, K20257)
Step 4: complex of 2-heptyl-4(1H)-quinolone synthase subunit PqsB (pqsB, K18001) + 2-heptyl-4(1H)-quinolone synthase subunit PqsC (pqsC, K18002)
Step 5: 2-heptyl-3-hydroxy-4(1H)-quinolone synthase (pqsH, K17940)

Logical definition
K18000 K18003 K20257 K18001+K18002 K17940

Organisms with the complete set
* 23 genomes: Bacteria 23
* Including Pseudomonas aeruginosa PAO1, Pseudomonas aeruginosa PAO1-VE13, Pseudomonas aeruginosa PAO1-VE2, Pseudomonas aeruginosa UCBPP-PA14, Pseudomonas aeruginosa LESB58, Pseudomonas aeruginosa M18

Pathways
* Phenazine biosynthesis (map00405)
* Metabolic pathways (map01100)
* Biosynthesis of secondary metabolites (map01110)

References
* Drees SL and Fetzner S. PqsE of Pseudomonas aeruginosa Acts as Pathway-Specific Thioesterase in the Biosynthesis of Alkylquinolone Signaling Molecules. Chem Biol 22:611-8 (2015) doi:10.1016/j.chembiol.2015.04.012
* Schertzer JW et al. Oxygen levels rapidly modulate Pseudomonas aeruginosa social behaviours via substrate limitation of PqsH. Mol Microbiol 77:1527-38 (2010) doi:10.1111/j.1365-2958.2010.07303.x
